Reaction: pyridoxal 5'-phosphate (MNXM161) + H2O (WATER) = pyridoxal (MNXM311) + phosphate (MNXM9)
Mass and charge balanced.
Compounds:
- pyridoxal 5'-phosphate (MNXM161; chebi:597326), C8H8NO6P, charge -2, SMILES CC1=C(O)C(C=O)=C(COP(=O)([O-])[O-])C=N1
- H2O (WATER; mnx:WATER), H2O, charge 0, SMILES [H]O[H]
- pyridoxal (MNXM311; chebi:17310), C8H9NO3, charge 0, SMILES CC1=C(O)C(C=O)=C(CO)C=N1
- phosphate (MNXM9; chebi:43474), HO4P, charge -2, SMILES [H]OP(=O)([O-])[O-]

The same reaction in each source database:
- BiGG: Phosphate + Pyridoxal = H2O H2O + Pyridoxal 5'-phosphate
- KEGG: Pyridoxal phosphate + H2O <=> Pyridoxal + Orthophosphate
- MetaCyc: pyridoxal 5'-phosphate + H2O => pyridoxal + phosphate
- Rhea: pyridoxal 5'-phosphate + H2O = pyridoxal + phosphate
- SABIO-RK: H2O + Pyridoxal phosphate = Phosphate + Pyridoxal
- ModelSEED: H2O + Pyridoxal phosphate = Phosphate + Pyridoxal
- VMH: Water + Pyridoxal 5-phosphate => hydrogenphosphate + Pyridoxal

Names: Pyridoxal 5-phosphate phosphatase; pyridoxal-5'-phosphate phosphohydrolase; PLP phosphatase; PNP phosphatase; R00173; pyridoxal phosphatase; vitamin B6-phosphate phosphatase; vitamine B6 (pyridoxine) phosphatase
EC numbers: 3.1.3.74 (pyridoxal phosphatase)
Source identifiers: BiGG PYDXPP, KEGG R00173, MetaCyc 3.1.3.74-RXN, Rhea 20533, SABIO-RK 728, ModelSEED rxn00123, VMH PYDXPP
MetaNetX MNXR103368
